Ortholog: calicin
KEGG ortholog K24809
Symbol: CCIN

[Genes in model organisms]
- Homo sapiens (human): CCIN
- Rattus norvegicus (rat): Ccin
